Organism: Bacillus subtilis 168
Source: SubtiWiki

Genes in order:
1. rpmH (BSU_41060): ribosomal protein L34 (bL34)
2. rnpA (BSU_41050): protein component of RNase P (substrate specificity)
3. spoIIIJ
4. jag (BSU_41030): YidC1-associated protein

Repressed by: dnaA
Sigma factor: sigA

Operon: rpmH to jag operon
